Glycogen biosynthesis in Escherichia coli O139:H28 (strain E24377A / ETEC)

Class: Glycan biosynthesis

Member: Glycogen synthase, gene glgA (EcE24377A_3908), UniProt A7ZSW2, EC 2.4.1.21
  [(1->4)-alpha-D-glucosyl](n) + ADP-alpha-D-glucose = [(1->4)-alpha-D-glucosyl](n+1) + ADP + H(+) [RHEA:18189]
  Function: Synthesizes alpha-1,4-glucan chains using ADP-glucose.
  Evidence for the pathway: by sequence model
Member: 1,4-alpha-glucan branching enzyme GlgB, gene glgB (EcE24377A_3911), UniProt A7ZSW5, EC 2.4.1.18
  Transfers a segment of a (1->4)-alpha-D-glucan chain to a primary hydroxy group in a similar glucan chain.
  Evidence for the pathway: by sequence model
Member: Glucose-1-phosphate adenylyltransferase, gene glgC (EcE24377A_3909), UniProt A7ZSW3, EC 2.7.7.27
  alpha-D-glucose 1-phosphate + ATP + H(+) = ADP-alpha-D-glucose + diphosphate [RHEA:12120]
  Regulation: Allosterically activated by fructose-1,6-bisphosphate (F16BP) and inhibited by AMP.
  Function: Involved in the biosynthesis of ADP-glucose, a building block required for the elongation reactions to produce glycogen. Catalyzes the reaction between ATP and alpha-D-glucose 1-phosphate (G1P) to produce pyrophosphate and ADP-Glc.
  Evidence for the pathway: by sequence model
